SHBG (Homo sapiens): relations recorded in Comparative Toxicogenomics Database
This database curates links between chemicals and genes. Its gene-to-gene pairs are inferred by rule, often only because both genes are linked to the same chemical, so the cited papers may not show a direct effect.

SHBG catalyses a step that precedes the step catalysed by AKR1C3 [PMID 16926255, 19010312, 20036328]; CGB3 [PMID 16926255, 22429990]; CGB5 [PMID 16926255, 22429990]; CGB8 [PMID 16926255, 22429990]; CYP19A1 [PMID 9435150, 16024248, 16030167, 16054388, 16569475, 16926255 and 3 more]; CYP2C19 [PMID 9714305, 16926255]; FSHB [PMID 16926255, 17028438, 18535249, 29273543]; HSD17B1 [PMID 16054388, 16926255, 18855374]; HSD17B12 [PMID 16166196, 16926255, 17280614, 17641292]; HSD17B2 [PMID 16054388, 16926255]; HSD17B4 [PMID 16054388, 16926255]; HSD17B7 [PMID 16054388, 16926255]; IGF2 [PMID 16926255, 24055520]; INS [PMID 11889176, 16926255]; LHB [PMID 11889176, 16926255]; TGFB1 [PMID 16926255, 18635743].
SHBG changes the state of AR [PMID 16926255]; ERG [PMID 16926255, 20601956]; TMPRSS2 [PMID 16926255, 20601956].
SHBG controls production of androgen [PMID 16926255].
SHBG has its expression controlled by ESR1 [PMID 16551731].
SHBG has its state changed by ABCB1 [PMID 15112361, 25349334]; ADCYAP1 [PMID 19926922, 25349334]; ADCYAP1R1 [PMID 19926922, 25349334]; ADIPOQ [PMID 15081833, 15556074, 19081562, 25349334]; AGL [PMID 17992261, 24700805]; AHR [PMID 8738555, 17992261]; AKR1C3 [PMID 15081833, 15556074, 16263811, 18725242, 19010312, 20036328 and 1 more]; AKR1C4 [PMID 21570127, 25349334]; ALPP [PMID 1495895, 25349334]; AR [PMID 22107839, 25349334]; BMP15 [PMID 15081833, 15556074, 22366471, 25349334]; BMP2 [PMID 15081833, 15556074, 20639315, 23313114, 25349334]; CA1 [PMID 23720494, 23896426]; CGA [PMID 15081833, 15556074, 19501113, 20378682, 20926582, 21737371 and 2 more]; CGB3 [PMID 2544411, 7589908, 7655650, 8263139, 11559018, 12207160 and 23 more]; CGB5 [PMID 2544411, 7589908, 7655650, 8263139, 11559018, 12207160 and 23 more]; CGB8 [PMID 2544411, 7589908, 7655650, 8263139, 11559018, 12207160 and 23 more]; COMT [PMID 15081833, 15288375, 15556074, 25349334]; CRH [PMID 17170093, 25349334]; CX3CL1 [PMID 18292196, 25349334]; CYP11A1 [PMID 11502818, 15819722, 25349334]; CYP11B1 [PMID 16054388, 25349334]; CYP11B2 [PMID 12783697, 21384875, 25349334]; CYP17A1 [PMID 21427057, 25349334, 34536543]; CYP19A1 [PMID 9435150, 12568797, 15081833, 15556074, 16024248, 16030167 and 8 more].
SHBG has its state changed by CYP1A1 [PMID 15081833, 15556074, 25349334, 31374317]; CYP1A2 [PMID 11792437, 12814970, 15556074, 25349334]; CYP1B1 [PMID 11792437, 15479032, 15556074, 19666078, 25349334]; CYP2B6 [PMID 23524664, 25349334]; CYP2C19 [PMID 9714305, 15081833, 15556074, 22186153, 24945889, 25349334]; CYP2C9 [PMID 22186153, 23545481, 24945889]; CYP3A4 [PMID 11792437, 12408638, 15081833, 15556074, 22524704, 23545481 and 2 more]; CYP3A7 [PMID 15985487, 25349334]; DEK [PMID 17992261, 28558019]; EGF [PMID 1502195, 23896426]; ESR1 [PMID 15081833, 15556074, 16061840, 17992261, 25349334, 31520823]; ESRRA [PMID 15081833, 15556074, 20351196, 25349334]; F2 [PMID 22207716, 25349334]; F2R [PMID 22207716, 25349334]; F2RL3 [PMID 22207716, 25349334]; FAM66C [PMID 17992261, 34418280]; FGF21 [PMID 15902306, 17992261]; FGF8 [PMID 15081833, 15556074, 25349334]; FGF9 [PMID 15081833, 15556074, 22798350, 22872763, 25349334]; FLG [PMID 24380925, 24945889, 25349334, 28525834, 30245359]; FSHB [PMID 7655650, 8263139, 15070871, 15081833, 15556074, 17028438 and 28 more]; G3BP1 [PMID 17992261, 35945655]; GDF9 [PMID 15081833, 15556074, 22366471, 25349334]; GNRH1 [PMID 19261682, 25349334]; GSTA1 [PMID 23650189, 25349334].
SHBG has its state changed by GSTA3 [PMID 18426392, 23650189, 25349334]; HNF1B [PMID 17992261, 32623698]; HSD17B1 [PMID 15081833, 15556074, 16054388, 18855374, 25349334]; HSD17B12 [PMID 15081833, 15556074, 16166196, 17280614, 17641292, 25349334]; HSD17B2 [PMID 15081833, 15556074, 16054388, 18855374, 25349334]; HSD17B3 [PMID 17071532, 17158782, 25349334]; HSD17B4 [PMID 15081833, 15556074, 16054388, 25349334]; HSD17B7 [PMID 15081833, 15556074, 16054388, 25349334]; HSD3B1 [PMID 16054388, 25349334]; HSPA1B [PMID 16513158, 23896426]; IFNA1 [PMID 16005709, 23896426]; IFNA13 [PMID 16005709, 23896426]; IFNG [PMID 19306086, 23896426]; IGF1 [PMID 15081833, 15556074, 17656051, 17992261, 19081562, 21239528 and 8 more]; IGF2 [PMID 15081833, 15556074, 24055520, 25349334]; IL1A [PMID 1502195, 9278552, 23896426]; IL1B [PMID 1502195, 23896426]; IL6 [PMID 16513158, 20471814, 21333594, 23896426, 25349334]; INS [PMID 3511099, 7956951, 8725009, 8895337, 9589670, 11162573 and 20 more]; KCND2 [PMID 17992261, 34418280]; LEP [PMID 10965932, 19849856, 23896426, 25349334]; LEPR [PMID 19849856, 25349334]; LHB [PMID 2667955, 6430271, 7589908, 8263139, 11466222, 15081833 and 18 more]; LPL [PMID 17992261, 20628023]; MCOLN1 [PMID 20864526, 23896426].
SHBG has its state changed by MIR182 [PMID 22045813, 23896426]; MIR183 [PMID 22045813, 23896426]; MIR23B [PMID 17992261, 34418280]; MIR96 [PMID 22045813, 23896426]; MTNR1B [PMID 20207350, 25349334]; NAMPT [PMID 15081833, 15556074, 23315983, 25349334]; NAT2 [PMID 17992261]; NBDY [PMID 23720494, 23896426]; NGB [PMID 19154338, 23896426]; NOG [PMID 20639315, 25349334]; NR0B2 [PMID 17992261, 22062806]; NR1I2 [PMID 17992261, 24204015, 26616219]; NR5A1 [PMID 20045459, 25349334]; NUPR1 [PMID 16822955, 17992261]; PAEP [PMID 15852231, 25349334]; PAPPA [PMID 20130263, 25349334]; PKM [PMID 17992261, 22574221]; POMC [PMID 19489000, 21332028, 25349334]; PON2 [PMID 16185677, 17992261]; PPARA [PMID 17992261, 20404010]; PPARG [PMID 17992261, 32623698]; PPCDC [PMID 23720494, 23896426]; PRL [PMID 956353, 2943108, 8977754, 9334596, 12650681, 15081833 and 3 more]; PSEN1 [PMID 21239495, 23896426]; RAD50 [PMID 21520325, 25349334].
SHBG has its state changed by RBP4 [PMID 17992261, 31228551]; RETN [PMID 14671216, 17992261]; RNASEL [PMID 17992261, 24651439]; SGK2 [PMID 17992261, 24204015]; SLC11A2 [PMID 19306086, 23896426]; SLC22A1 [PMID 24947867, 25349334]; SLC22A6 [PMID 11792437, 15556074, 21244849, 25349334]; SLC2A1 [PMID 17992261, 21265952, 23615963]; SLC30A1 [PMID 18615482, 23896426]; SLC30A2 [PMID 17065149, 17126599, 17349999, 19494234, 19496757, 23896426]; SLC30A3 [PMID 17349999, 23896426]; SLC30A5 [PMID 17234632, 23896426]; SLC30A8 [PMID 16984975, 23896426]; SLC39A1 [PMID 11301334, 12888280, 14525987, 15322118, 17126599, 23896426 and 1 more]; SLC39A4 [PMID 12801924, 14709598, 15322118, 17126599, 17202136, 23896426]; SLC39A6 [PMID 12839489, 17126599, 18272141, 23896426]; SLC39A8 [PMID 18390834, 23896426]; SLC5A1 [PMID 17992261, 23927891]; SLCO1A2 [PMID 24947867, 25349334]; SLCO1B1 [PMID 24947867, 25349334]; SLCO1B3 [PMID 24947867, 25349334]; SLCO2A1 [PMID 24947867, 25349334]; SLCO2B1 [PMID 24947867, 25349334]; SLCO5A1 [PMID 24947867, 25349334]; SMAD2 [PMID 25349334].
SHBG has its state changed by SMAD3 [PMID 25349334]; SORD [PMID 17992261, 32367058]; STS [PMID 16054388, 25349334]; SULT1E1 [PMID 15081833, 15556074, 25349334]; TBX19 [PMID 16390921, 25349334]; TGFB1 [PMID 15081833, 15556074, 18511507, 18635743, 25349334]; TNF [PMID 7532385, 7956951, 15081833, 15556074, 16030167, 16513158 and 7 more]; TRPM7 [PMID 23896426, 30770447]; TRPV5 [PMID 23896426, 23968883]; TRPV6 [PMID 21146870, 23896426]; UGT2B15 [PMID 25349334, 33113465]; VIP [PMID 19926922, 25349334]; YWHAZ [PMID 17992261, 35945655].
SHBG is affected by (S)-naringenin; 1,1,1-Trichloro-2-(o-chlorophenyl)-2-(p-chlorophenyl)ethane [PMID 9171990]; 17alpha-ethynylestradiol [PMID 10899481, 11245553, 11907703, 12408638, 12586319, 14981370 and 3 more]; 17beta-estradiol [PMID 16551731, 17484513, 19685012, 21632903, 33822518]; 17beta-hydroxy-5alpha-androstan-3-one; 2,2',4,4'-Tetrabromodiphenyl ether [PMID 31675489]; 2,2'-Dihydroxy-4-methoxybenzophenone; 2,3,4,5-Tetrachloro-4'-biphenylol; 2,4,6-tribromophenol [PMID 31675489]; 2,4-Dihydroxybenzophenone; 2,4-dibromophenyl 2,4,6-tribromophenyl ether [PMID 31675489]; 2-hydroxy-17beta-estradiol [PMID 21793624]; 2-sec-butylphenol; 3-Deoxyestrone; 4'-hydroxychalcone; 4'-hydroxyflavanone; 4,4'-dihydroxystilbene; 4-hydroxy-17beta-estradiol [PMID 21793624]; 4-hydroxychalcone; 4-nonylphenol; 4-octylphenol; 7-hydroxyflavanone; Aurin; Benzyl parahydroxybenzoate; Bisphenol B.
SHBG is affected by Butylbenzyl phthalate; Chalcone analog; Copper [PMID 19685012]; Di-n-octyl phthalate; Dimethylstilbestrol; Droloxifene; Glucose [PMID 17992261]; Licochalcone B [PMID 33647349]; Mitotane [PMID 16551731]; Monobutylphthalate [PMID 24945889]; Moxestrol; N(alpha)-methyl-L-tryptophan [PMID 31054353]; Nonylphenol [PMID 9171990]; Norethynodrel; Triphenylethylene; Zinc deficiency; afimoxifene; aflatoxin B1 [PMID 21632981, 27153756, 32234424]; alcohol [PMID 8590623]; alpha-Zearalanol; apigenin; aristolochic acid A [PMID 33212167]; benzo[a]pyrene [PMID 21632981, 27901495, 32234424]; beta-Zearalanol; bifenthrin.
SHBG is affected by bisphenol A [PMID 24945889, 30245359, 30816183, 31129395, 31675489, 32156529 and 4 more]; carbamazepine [PMID 11148232, 16004674]; cerulenin [PMID 17992261]; chromium(6+) [PMID 28596144, 32679048]; chrysin; clomiphene; corticosterone; coumestrol; cyclosporin A [PMID 25562108]; cypermethrin; delta-hexachlorocyclohexane [PMID 9171990]; dibutyl phthalate [PMID 28637469]; dienestrol; diethyl phthalate; diethylstilbestrol; dihydroflavonols; drospirenone [PMID 11245553]; elcometrine [PMID 17519148]; equol; estra-1,3,5(10)-trien-3-ol; estriol; estrone; ethylparaben; fenvalerate; flavanone.
SHBG is affected by fructose [PMID 17992261]; genistein [PMID 18847459]; gestodene [PMID 10899481]; hesperetin; hexachlorocyclohexane [PMID 9171990]; levonorgestrel [PMID 12586319, 14981370, 17519148]; masoprocol; methylparaben; mono(2-ethyl-5-hydroxyhexyl) phthalate [PMID 24945889]; mono(2-ethyl-5-oxohexyl) phthalate [PMID 24945889]; mono(2-ethylhexyl) phthalate [PMID 24945889]; monobenzyl phthalate [PMID 24945889, 28637469]; norgestimate [PMID 12586319, 16982228]; olanzapine [PMID 19512971]; oxandrolone [PMID 17961146]; oxcarbazepine [PMID 11148232]; palmitoyl-CoA [PMID 17992261]; pentachlorophenol [PMID 9171990]; phenolphthalein; phloretin; progesterone; propylparaben; quercetin [PMID 21632981]; quinoxyfen; raloxifene hydrochloride [PMID 16775175, 16912660].
SHBG is affected by sodium arsenite [PMID 17451858, 29301061]; tamoxifen [PMID 3207604, 14692654, 20332317]; testosterone [PMID 21632903, 33359661]; tetramethrin; toremifene [PMID 14692654].
SHBG is in a complex with HNF4A; NR2F1.